A KEGG ortholog group

## Diseases
* Hodgkin lymphoma (H00007)

## Functional classification
* KEGG Orthology (KO) > Brite Hierarchies > Protein families: genetic information processing > Chromosome and associated proteins
* Chromosome and associated proteins > Eukaryotic type > Centrosome formation proteins > Other centrosome associated proteins

The ortholog described above: kelch domain-containing protein 8B
KEGG ortholog K28210
Symbol: KLHDC8B

## Genes in model organisms
* Homo sapiens (human): KLHDC8B
* Mus musculus (house mouse): Klhdc8b
* Rattus norvegicus (rat): Klhdc8b
* Danio rerio (zebrafish): klhdc8b

## References
* Krem MM et al. The kelch protein KLHDC8B guards against mitotic errors, centrosomal amplification, and chromosomal instability. J Biol Chem 287:39083-93 (2012) doi:10.1074/jbc.M112.390088
